Estrone
Rutilus rutilus, Comparative Toxicogenomics Database, MeSH D004970

Estrone results in increased activity of protein:
- ESR1, ESR2 (PMID 17539551)
